MNXR205465: reaction in the MetaNetX namespace

Reaction: (S)-carnitine (MNXM1105736) [side 1] + (9Z,12Z,15Z,18Z)-Tetracosa-9,12,15,18-tetraenoylcarnitine (MNXM1505110) [side 2] = (S)-carnitine (MNXM1105736) [side 2] + (9Z,12Z,15Z,18Z)-Tetracosa-9,12,15,18-tetraenoylcarnitine (MNXM1505110) [side 1]
Mass and charge balanced. Transport between compartments.

The same reaction in each source database:
- VMH HMR_2925: L-Carnitine [endoplasmic reticulum] + Tetracosatetraenoyl carnitine [cytosol] => L-Carnitine [cytosol] + Tetracosatetraenoyl carnitine [endoplasmic reticulum]
